A compound

Properties:
- Formula: C10H20N2S4
- Exact mass: 296.0509
- Mol weight: 296.55

Name of this compound: Disulfiram
KEGG compound C01692
Also called: Tetraethylthiuram disulfide

Comment:
- Same as: D00131

Cross-references:
- CAS: 97-77-8
- PubChem: 4833
- ChEBI: 173763 4659
- J-GLOBAL: J3.980B
